A lipid-related gene of Saccharomyces cerevisiae S288c (LIPID MAPS Proteome Database).

EC Number: 2.7.11.1
Catalytic Activity: ATP + a protein = ADP + a phosphoprotein.
Function: Involved in regulation of bud growth during cell cycle and in septin organization. Plays a role in cell wall synthesis. {ECO:0000269 PubMed:12773812}.
Similarity: Belongs to the protein kinase superfamily. CAMK Ser/Thr protein kinase family. NIM1 subfamily. {ECO:0000305}.
Similarity: Contains 1 protein kinase domain. {ECO:0000255 PROSITE-ProRule:PRU00159}.
Subcellular Location: Bud neck {ECO:0000269 PubMed:11165249, ECO:0000269 PubMed:9925642}.
Subunit: Interacts with septin proteins, primarily with CDC11. Interacts with SWE1 and NAP1. {ECO:0000269 PubMed:11165249, ECO:0000269 PubMed:12773812, ECO:0000269 PubMed:18086883}.
GO function: ATP binding (IEA); phosphatidic acid binding (IDA); phosphatidylinositol-4,5-bisphosphate binding (IDA); phosphatidylserine binding (IDA); protein kinase activity (ISS); protein serine/threonine kinase activity (IEA)
GO process: budding cell bud growth (IMP); cytokinesis checkpoint (IMP); protein phosphorylation (ISS); regulation of cell shape (IEA); septin ring assembly (IMP)
GO component: cellular bud neck (IDA); cellular bud neck septin collar (IDA); incipient cellular bud site (IDA); plasma membrane (IDA); septin ring (IDA)
Domains: Protein kinase domain; Protein kinase, ATP binding site; Protein kinase-like domain; Serine/threonine-protein kinase, active site; Serine/threonine/dual specificity protein kinase, catalytic domain

Together, these records describe KCC4, Kcc4p (Saccharomyces cerevisiae S288c).